# competence protein ComQ
KEGG ortholog K02251
Symbol: comQ

[Pathways]
  Quorum sensing (map02024)

[Functional classification]
  KEGG Orthology (KO) > Brite Hierarchies > Protein families: signaling and cellular processes > Secretion system
  Secretion system > Type II secretion system > Competence-related DNA transformation transporter (DNA-T) related proteins

[Genes in model organisms]
  Bacillus subtilis subsp. subtilis 168: comQ
